(6-4)DNA photolyase
Rhea reaction RHEA:62244

Enzyme classification: EC 4.1.99.13, (6-4)DNA photolyase
Equation: a cytidine(6-4)thymidine in DNA = a cytidine-thymine dinucleotide in DNA
Left side:
- a cytidine(6-4)thymidine in DNA: GENERIC:16052; reactive part cytidine(6-4)thymidine residue (CHEBI:145574)
Right side:
- a cytidine-thymine dinucleotide in DNA: GENERIC:16049; reactive part cytidine-thymidine dinucleotide residue (CHEBI:145648)
Reaction SMILES (left to right): *O[C@H]1C[C@H]2O[C@@H]1COP(=O)([O-])O[C@H]1C[C@@H](O[C@@H]1COP(*)(=O)[O-])N1C(=O)N=C(N)[C@H](O)[C@]1([H])C1=NC(=O)N2C=C1C>>*O[C@H]1C[C@H](N2C=C(C)C(=O)NC2=O)O[C@@H]1COP(=O)([O-])O[C@H]1C[C@H](N2C=CC(N)=NC2=O)O[C@@H]1COP(*)(=O)[O-]
Status: approved, chemically balanced.

Literature: PMID:17164245, PMID:19359474
